Pathway: UMP biosynthesis via salvage pathway
Organism: Saccharolobus solfataricus (strain ATCC 35092 / DSM 1617 / JCM 11322 / P2) (Sulfolobus solfataricus)

Class: Pyrimidine metabolism

Sub-pathway: UMP from uracil
Step 1 of 1: Uracil phosphoribosyltransferase, gene upp (SSO0231), UniProt Q980Q4, EC 2.4.2.9
  UMP + diphosphate = 5-phospho-alpha-D-ribose 1-diphosphate + uracil [RHEA:13017] PMID:15752360
  Cofactors: Mg(2+)
  Regulation: Allosterically activated by GTP. Inhibited by CTP and UMP in combination.
